EC 4.1.2.10: (R)-mandelonitrile lyase (BRENDA) (part 3 of 5)
Reaction: (R)-mandelonitrile = cyanide + benzaldehyde
Variants in Arabidopsis thaliana: fusion of enzyme to different fluorescent reporter proteins. All fusion constructs retain enzymatic activity and fluorescence in vivo and in vitro, but show significant differences in activity and pH stability. Flavin-based fluorescent reporter fusions show almost 2 orders of magnitude-increased half-lives in the weakly acidic pH range compared to findings for the wild-type enzyme. This increased stability is apparently caused by oligomerization mediated via the flavin-based tag. The increased stability of the fusion proteins enables the efficient synthesis of (R)-mandelonitrile in an aqueous-organic two-phase system at a pH below 5 [Scholz 2013]; D208N (less than 2% residual activity) [Andexer 2012]; H236F (less than 2% residual activity) [Andexer 2012]; M237K (no residual activity) [Andexer 2012]; M237L (100% residual activity) [Andexer 2012]; N12T (less than 2% residual activity) [Andexer 2012]; N12T/M237K (expression results in insoluble protein) [Andexer 2012]; S81A (less than 2% residual activity) [Andexer 2012]; design of a surface-modified variant incorporating 11 changes in the amino acids on the protein surface to stabilze the protein at acidic pH. Mutant shows a broadened pH optimum towards the acidic range, along with enhancement of activity by up to twofold and significantly increased pH- and thermostabilities. The effect is probably due to a shift of the isoelectic point from pH 5.1 to 4.8. Mutant is applicable in aqueous/organic two-phase systems [Okrob 2012]
Subunits in Arabidopsis thaliana: dimer (the enzyme forms dimers in solution) [Guterl 2009]
pH optimum in Arabidopsis thaliana: 5.7-6.5 [Guterl 2009]; 5.8-6.5 [Guterl 2009]; 7 [Fuhshuku 2011]; 5.75 (surface-modified mutant) [Okrob 2012]; 6 (wild-type) [Okrob 2012]; 4.25 (1.4 min (family 2 carbohydrate-binding module derived from the exoglucanase/xylanase Cex of Cellulomonas fimi fused to a fluorescent reporter module and the Arabidopsis thaliana hydroxynitrile lyase as target enzyme, immobilized on cellulosic carrier materials Avicel)) [Kopka 2015]; 4.5 (pH-dependent half-lives: 1.5 min (wild-type enzyme), 1.5 min (family 2 carbohydrate-binding module derived from the exoglucanase/xylanase Cex of Cellulomonas fimi fused to a fluorescent reporter module and the Arabidopsis thaliana hydroxynitrile lyase as target enzyme), 2.1 min (family 2 carbohydrate-binding module derived from the exoglucanase/xylanase Cex of Cellulomonas fimi fused to a fluorescent reporter module and the Arabidopsis thaliana hydroxynitrile lyase as target enzyme, immobilized on cellulosic carrier materials Avicel)) [Kopka 2015]; 4.75 (pH-dependent half-lives: 4.4 min (wild-type enzyme), 5.5 min (family 2 carbohydrate-binding module derived from the exoglucanase/xylanase Cex of Cellulomonas fimi fused to a fluorescent reporter module and the Arabidopsis thaliana hydroxynitrile lyase as target enzyme), 30.6 min (family 2 carbohydrate-binding module derived from the exoglucanase/xylanase Cex of Cellulomonas fimi fused to a fluorescent reporter module and the Arabidopsis thaliana hydroxynitrile lyase as target enzyme, immobilized on cellulosic carrier materials Avicel)) [Kopka 2015]
pH range in Arabidopsis thaliana: 5 (almost inactive below) [Guterl 2009]; 4.5 (surface-modified mutant, less than 10% of maximum activity) [Okrob 2012]; 4.75 (wild-type, less than 10% of maximum activity) [Okrob 2012]
Temperature optimum in Arabidopsis thaliana: 35 °C [Guterl 2009]
pI in Arabidopsis thaliana: 5.3 (isoelectric focusing) [Guterl 2009]; 5.1 (isoelectric focusing, wild-type) [Okrob 2012]
pH stability in Arabidopsis thaliana: 5.4 (half-life time: 2 h, the deactivation of the enzyme at slightly acidic pH is a result of pronounced structural unfolding) [Guterl 2009]; 4.75 (wild-type, half-life 2.2 min, flavin-based fluorescent reporter fusion protein half-life 55-95 min) [Scholz 2013]; 5 (20°C, wild-type, half-life 0.16 h, surface-modified mutant, half-life 2.23 h) [Okrob 2012]; 6 (20°C, wild-type, half-life 60 h, surface-modified mutant, half-life 52.2 h) [Okrob 2012]
Thermal stability in Arabidopsis thaliana: 20 °C (stable) [Guterl 2009]; 10 °C (half-life time: more than 96 h) [Guterl 2009]; 20 °C (half-life time: 80 h) [Guterl 2009]; 30 °C (half-life time: 33 h) [Guterl 2009]; 37 °C (half-life time: 6.6 h) [Guterl 2009]; 37 °C (half-life 6.6 h) [Guterl 2009]; 50 °C (half-life time: 0.3 h) [Guterl 2009]; 50 °C (half-life 0.3 h) [Guterl 2009]; pH 5.0, wild-type, half-life 18 min, surface-modified mutant, half-life 137 min [Okrob 2012]; 10 °C (pH 5.0, wild-type, half-life 23.6 min, surface-modified mutant, half-life 136 min) [Okrob 2012]; 20 °C (pH 5.0, wild-type, half-life 9.6 min, surface-modified mutant, half-life 134 min) [Okrob 2012]
Stability in Arabidopsis thaliana: the enzyme is stabilized by addition of sorbitol and saccharose [Guterl 2009]; the fusion protein of Arabidopsis thaliana hydroxynitrile lyase and a family 2 carbohydrate-binding module derived from the exoglucanase/xylanase Cex of Cellulomonas fimi and a fluorescent reporter module protein shows increases stability at weakly acidic pH values, which is further increased by immobilization [Kopka 2015]
Organic solvents in Arabidopsis thaliana: butyl acetate (synthesis of (R)-beta-nitro alcohols, highest enantioselectivity is obtained with n-butyl acetate as solvent with an optimum aqueous phase content of 50% (v/v)) [Fuhshuku 2011]
Crystal structure in Arabidopsis thaliana: structure at a crystallographic resolution of 2.5 A and comparison with the S-selective HNL from Hevea brasiliensis. The structures exhibit an alpha/beta-hydrolase fold and a Ser-His-Asp catalytic triad. Modeling of complexes of the enzymes with both (R)- and (S)-mandelonitrile leads to a catalytic mechanism, in which His236 from the catalytic triad acts as a general base and the emerging negative charge on the cyano group is stabilized by main-chain amide groups and an alpha-helix dipole very similar to alpha/beta-hydrolases [Andexer 2012]
Cloning in Arabidopsis thaliana: expression in Escherichia coli [Guterl 2009]; expressed in Escherichia coli BL21(DE3) cells [Fuhshuku 2011]; Arabidopsis thaliana hydroxynitrile lyase fused to family 2 carbohydrate-binding module derived from the exoglucanase/xylanase Cex of Cellulomonas fimi and to a fluorescent reporter module [Kopka 2015]
Purification in Arabidopsis thaliana: recombinant enzyme [Guterl 2009]; ammonium sulfate precipitation and Ni Sepharose column chromatography [Fuhshuku 2011]; the fused family 2 carbohydrate-binding module enables the purification and simultaneous immobilization of Arabidopsis thaliana hydroxynitrile lyase on various cellulosic carrier materials [Kopka 2015]
Application in Arabidopsis thaliana: synthesis (synthesis of (R)-beta-nitro alcohols using nitromethane as donor. Highest enantioselectivity is obtained with n-butyl acetate as solvent with an optimum aqueous phase content of 50% (v/v)) [Fuhshuku 2011]; synthesis (fusion of enzyme to different fluorescent reporter proteins. Flavin-based fluorescent reporter fusions convert 95% benzaldehyde to (R)-mandelonitrile within 60 min at pH 4.75, with 96% enantiomeric excess) [Scholz 2013]; synthesis (an easy one-step immobilization of a complex Arabidopsis thaliana hydroxynitrile lyase fusion protein is possible starting from an Escherichia coli crude cell extract (producing a carbohydrate-binding module-containing fusion protein) and cost efficient cellulosic carrier materials. Highly-specific site-selective immobilization of the target protein is achieved by fusing the family 2 carbohydrate-binding module of the exoglucanase/xylanase Cex from Cellulomonas fimi to the target enzyme. This yields a cheap, active, stable and recyclable immobilizate, which can be employed in micro-aqueous reaction systems to enable enantiopure cyanohydrin synthesis) [Kopka 2015]
Names used in Arabidopsis thaliana: R-selective HNL [Andexer 2007]; R-selective hydroxynitrile lyase [Andexer 2007, Fuhshuku 2011]; AtHNL [Guterl 2009]; R-hydroxynitrile lyase [Guterl 2009]; R-HNL [Fuhshuku 2011]; HNL [Scholz 2013]

Protein in Rhaphiolepis bibas: studied in [Lin 1999, Huang 2005, Ueatrongchit 2009]; B7VF77 [Ueatrongchit 2008]
Substrates and products in Rhaphiolepis bibas: cyanide + 4-methoxybenzaldehyde -> (2R)-hydroxy(4-methoxyphenyl)ethanenitrile [Lin 1999]; cyanide + benzaldehyde -> (R)-mandelonitrile (product: more than 99% enantiomeric excess) [Lin 1999]; cyanide + furan-2-carbaldehyde -> (2R)-furan-2-yl(hydroxy)ethanenitrile [Lin 1999]; cyanide + hexan-2-one -> (2R)-2-hydroxy-2-methylhexanenitrile [Lin 1999]; synthesis of optically active (R)-2-trimethylsilyl-2-hydroxyl-ethylcyanide by asymmetric transcyanation of acetyltrimethylsilane with acetone cyanohydrin in a biphasic system. The substrate conversion and the product enantiomeric excess are 95% and 98% under the optimized conditions. Acetyltrimethylsilane was a better substrate of the enzyme than its carbon counterpart [Huang 2005]; cyanide + 2-naphthaldehyde -> (R)-2-hydroxy-2-(naphthalen-2-yl)acetonitrile [Ueatrongchit 2008]; cyanide + benzaldehyde <=> (R)-mandelonitrile [Ueatrongchit 2008]; cyanide + isobutyraldehyde -> 2-hydroxy-3-methylbutyronitrile [Ueatrongchit 2008]; cyanide + p-anisaldehyde -> (R)-2-hydroxy-2-(4-methoxyphenyl)acetonitrile [Ueatrongchit 2008]; cyanide + piperonal -> (R)-2-hydroxy-2-(3,4-methylenedioxyphenyl)acetonitrile [Ueatrongchit 2008]; cyanide + pivaldehyde -> pivaloyl cyanide [Ueatrongchit 2008]; cyanide + propionaldehyde -> 2-hydroxybutyronitrile [Ueatrongchit 2008]; the enzyme is active towards aromatic and aliphatic aldehydes and shows a preference for small substrates over bulky one [Ueatrongchit 2008]; cyanide + benzaldehyde -> (R)-mandelonitrile (both pH and temperature have a large effect on the initial velocity and enantiomeric excess (e.e.) of the product, (R)-mandelonitrile. High enantiomeric purity of the product is observed at low pH and temperature because the non-enzymatic reaction producing racemates of mandelonitrile is almost suppressed. The optimum pH and temperature to obtain high enantiomeric excess are pH 4.0 and 10°C, respectively. The best solvent for the highest initial velocity and enantiomeric excess is diethyl ether with an optimum aqueous phase content of 50% (v/v). The initial reaction rate increases as the aqueous phase content rises, but when the content is more than 50%, a reduction of enantiomeric excess is observed. Increasing the concentration of the substrates accelerates the initial velocity, but causes a slight decrease in the e.e. of the product. Under the optimized conditions, the conversion and enantiomeric excess of (R)-mandelonitrile for 3 h are 40 and 99%, respectively) [Ueatrongchit 2009]
Substrates and products in Rhaphiolepis bibas: the enzyme also catalyzes transcyanation of benzaldehyde and acetone cyanohydrin to (R)-mandelonitrile [Ueatrongchit 2009]
Cofactors in Rhaphiolepis bibas: FAD (enzyme is a flavoprotein containing FAD as a prosthetic group) [Ueatrongchit 2008]
Metals and ions in Rhaphiolepis bibas: metal ions are not required for its activity [Ueatrongchit 2008]
Inhibitors (-) in Rhaphiolepis bibas: 2-mercaptoethanol (10 mM, 19% inhibition) [Ueatrongchit 2008]; AgNO3 (1 mM, 100% inhibition) [Ueatrongchit 2008]; CuSO4 (1 mM, 100% inhibition) [Ueatrongchit 2008]; diethyldicarbonate (1 mM, 36% inhibition) [Ueatrongchit 2008]; FeCl3 (1 mM, 50% inhibition) [Ueatrongchit 2008]; HgCl2 (1 mM, 100% inhibition) [Ueatrongchit 2008]; iodoacetic acid (1 mM, 53% inhibition) [Ueatrongchit 2008]; Phenylmethylsulfonylfluoride (1 mM, 59% inhibition) [Ueatrongchit 2008]
KM in Rhaphiolepis bibas: 0.161 mM for (R)-mandelonitrile (pH 5.5) [Ueatrongchit 2008]; 1.1 mM for 2-naphthaldehyde (pH 5.5) [Ueatrongchit 2008]; 2.6 mM for piperonal (pH 5.5) [Ueatrongchit 2008]; 3.5 mM for p-anisaldehyde (pH 5.5) [Ueatrongchit 2008]; 11.5 mM for benzaldehyde (pH 5.5) [Ueatrongchit 2008]; 39.3 mM for pivaldehyde (pH 5.5) [Ueatrongchit 2008]; 41.8 mM for Isobutyraldehyde (pH 5.5) [Ueatrongchit 2008]; 99.9 mM for propionaldehyde (pH 5.5) [Ueatrongchit 2008]
kcat in Rhaphiolepis bibas: 56 s-1 for (R)-mandelonitrile (pH 5.5) [Ueatrongchit 2008]; 110 s-1 for Isobutyraldehyde (pH 5.5) [Ueatrongchit 2008]; 164 s-1 for pivaldehyde (pH 5.5) [Ueatrongchit 2008]; 223 s-1 for propionaldehyde (pH 5.5) [Ueatrongchit 2008]; 334 s-1 for piperonal (pH 5.5) [Ueatrongchit 2008]; 582 s-1 for p-anisaldehyde (pH 5.5) [Ueatrongchit 2008]; 1160 s-1 for 2-naphthaldehyde (pH 5.5) [Ueatrongchit 2008]; 1700 s-1 for benzaldehyde (pH 5.5) [Ueatrongchit 2008]
kcat/KM in Rhaphiolepis bibas: 9.6 mM-1 s-1 for Isobutyraldehyde (pH 5.5) [Ueatrongchit 2008]; 14.3 mM-1 s-1 for pivaldehyde (pH 5.5) [Ueatrongchit 2008]; 19.4 mM-1 s-1 for propionaldehyde (pH 5.5) [Ueatrongchit 2008]; 29.2 mM-1 s-1 for piperonal (pH 5.5) [Ueatrongchit 2008]; 50.8 mM-1 s-1 for p-anisaldehyde (pH 5.5) [Ueatrongchit 2008]; 101 mM-1 s-1 for 2-naphthaldehyde (pH 5.5) [Ueatrongchit 2008]; 148 mM-1 s-1 for benzaldehyde (pH 5.5) [Ueatrongchit 2008]; 348 mM-1 s-1 for (R)-mandelonitrile (pH 5.5) [Ueatrongchit 2008]
Specific activity in Rhaphiolepis bibas: 40.9 µmol/min/mg [Ueatrongchit 2008]
Source tissue in Rhaphiolepis bibas: seed (meal) [Huang 2005]; seed [Ueatrongchit 2008, Ueatrongchit 2009]
Post-translational modification in Rhaphiolepis bibas: glycoprotein [Ueatrongchit 2008]
Subunits in Rhaphiolepis bibas: monomer (1 * 62300, SDS-PAGE) [Ueatrongchit 2008]
Molecular weight in Rhaphiolepis bibas: 62300 Da (1 * 62300, SDS-PAGE) [Ueatrongchit 2008]; 72000 Da (gel filtration) [Ueatrongchit 2008]
pH optimum in Rhaphiolepis bibas: 5.5 [Ueatrongchit 2008]; 4 (selected as the optimum temperature for the reaction to avoid the non-enzymatic reaction producing racemates of mandelonitrile) [Ueatrongchit 2009]
pH range in Rhaphiolepis bibas: 4.5-6 (pH 4.5: about 40% of maximal activity, pH 6.0: about 30% of maximal activity) [Ueatrongchit 2008]
Temperature optimum in Rhaphiolepis bibas: 40 °C [Ueatrongchit 2008]; 10 °C (selected as the optimum temperature for the reaction to avoid the non-enzymatic reaction producing racemates of mandelonitrile) [Ueatrongchit 2009]
Temperature range in Rhaphiolepis bibas: 20-60 °C (20°C: about 50% of maximal activity, 60°C: about 40% of maximal activity) [Ueatrongchit 2008]
pH stability in Rhaphiolepis bibas: 3-9 (60 min, stable) [Ueatrongchit 2008]
Thermal stability in Rhaphiolepis bibas: 70 °C (60 min, 68% residual activity) [Ueatrongchit 2008]; 80 °C (60 min, 28% residual activity) [Ueatrongchit 2008]
Storage in Rhaphiolepis bibas: 4°C, 20 mM potassium phosphate buffer, pH 6.0, stable for 30 d [Ueatrongchit 2008]
Organic solvents in Rhaphiolepis bibas: dibutyl ether (EjHNL is very stable in ethyl acetate, diethyl ether, methyl-tert-butyl ether, diisopropyl ether, dibutyl ether and hexane for 12 h. The best solvent for the highest initial velocity and enantiomeric excess is diethyl ether with an optimum aqueous phase content of 50% (v/v)) [Ueatrongchit 2009]; diethyl ether (EjHNL is very stable in ethyl acetate, diethyl ether, methyl-tert-butyl ether, diisopropyl ether, dibutyl ether and hexane for 12 h. The best solvent for the highest initial velocity and enantiomeric excess is diethyl ether with an optimum aqueous phase content of 50% (v/v)) [Ueatrongchit 2009]; diisopropyl ether (EjHNL is very stable in ethyl acetate, diethyl ether, methyl-tert-butyl ether, diisopropyl ether, dibutyl ether and hexane for 12 h. The best solvent for the highest initial velocity and enantiomeric excess is diethyl ether with an optimum aqueous phase content of 50% (v/v)) [Ueatrongchit 2009]; Ethyl acetate (EjHNL is very stable in ethyl acetate, diethyl ether, methyl-tert-butyl ether, diisopropyl ether, dibutyl ether and hexane for 12 h. The best solvent for the highest initial velocity and enantiomeric excess is diethyl ether with an optimum aqueous phase content of 50% (v/v)) [Ueatrongchit 2009]; hexane (EjHNL is very stable in ethyl acetate, diethyl ether, methyl-tert-butyl ether, diisopropyl ether, dibutyl ether and hexane for 12 h. The best solvent for the highest initial velocity and enantiomeric excess is diethyl ether with an optimum aqueous phase content of 50% (v/v)) [Ueatrongchit 2009]; methyl-tert-butylether (EjHNL is very stable in ethyl acetate, diethyl ether, methyl-tert-butyl ether, diisopropyl ether, dibutyl ether and hexane for 12 h. The best solvent for the highest initial velocity and enantiomeric excess is diethyl ether with an optimum aqueous phase content of 50% (v/v)) [Ueatrongchit 2009]
Purification in Rhaphiolepis bibas: to homogeneity. The final yield, of 36% with 49fold purification, is obtained by 30-80% (NH4)2SO4 fractionation and column chromatography on DEAE-Toyopearl and concanavalin A Sepharose 4B, which suggests the presence of a carbohydrate side chain [Ueatrongchit 2008]
Application in Rhaphiolepis bibas: synthesis (optically active cyanoydrins are expedient starting materials for preparation of alpha-hydroxyketones, alpha-hydroxy acids, beta-aminoalcohols, aminonitriles and aziridines) [Lin 1999]
Names used in Rhaphiolepis bibas: (R)-Oxynitrilase [Lin 1999, Huang 2005]; hydroynitrile lyase [Lin 1999]; (R)-hydroxynitrile lyase [Ueatrongchit 2008, Ueatrongchit 2009]; EjHNL [Ueatrongchit 2008, Ueatrongchit 2009]; HNL [Ueatrongchit 2008]

Protein in Passiflora edulis: studied in [Ueatrongchit 2010]; A0A1L7NZN4 (var. flavicarpa) [Nuylert 2017]; A0A1L7NZN4 [Motojima 2018]
Substrates and products in Passiflora edulis: cyanide + 2,2-dimethylpropanal -> (2R)-2-hydroxy-3,3-dimethylbutanenitrile (activity is 33% of the activity with benzaldehyde; product: 9% enentiomeric excess) [Ueatrongchit 2010]; cyanide + 2-methylpropanal -> (2R)-2-hydroxy-3-methylbutanenitrile (activity is 67% of the activity with benzaldehyde; product: 13% enentiomeric excess) [Ueatrongchit 2010]; cyanide + benzaldehyde -> (R)-mandelonitrile (several parameters influence the enantiomeric purity of the product and initial velocity of the reaction. Both pH and temperature are important parameters controlling the enantiomeric purity of the product. The optimum pH and temperature are pH 4 and 10°C, respectively. At the optimum pH and temperature, the spontaneous non-enzymatic reaction yielding the racemic mandelonitrile is almost completely suppressed. The initial velocity is markedly affected by the type of organic solvent in the biphasic system, while high enantiomeric purity is obtained when organic solvents having log P lower than 3.5 are used. The highest initial velocity of reaction and enantiomeric purity of (R)-mandelonitrile are obtained in the biphasic system of dibutyl ether with the aqueous phase content of 30% (v/v). The optimum substrate concentrations are 250 mM for benzaldehyde and 900 mM for acetone cyanohydrin, and the optimum enzyme concentration is 26.7 units/ml. The highest enantiomeric purity of (R)-mandelonitrile is successfully obtained with conversion and enantiomeric excess of 31.6% and 98.6%, respectively) [Ueatrongchit 2010]; cyanide + cyclohexanecarbaldehyde -> (2R)-cyclohexyl(hydroxy)acetonitrile (activity is 41% of the activity with benzaldehyde; product: 10% enentiomeric excess) [Ueatrongchit 2010]; cyanide + propanal -> (2R)-2-hydroxybutanenitrile (activity is 20% of the activity with benzaldehyde; product: 7% enentiomeric excess) [Ueatrongchit 2010]; cyanide + thiophene-2-carbaldehyde -> (2S)-hydroxy(thiophen-2-yl)ethanenitrile (activity is 2fold higher than with benzaldehyde; product: 75% enentiomeric excess, The (S)-configuration is due to the Cahn-Ingold-Prelog rules) [Ueatrongchit 2010]; activity is less than 5% of the activity with benzaldehyde: 4-methoxybenzaldehyde, naphthalene-1-carbaldehyde, naphthalene-2-carbaldehyde and 1,3-benzodioxole-5-carbaldehyde [Ueatrongchit 2010]; cyanide + benzaldehyde -> (R)-mandelonitrile (the glycosylated enzyme efficiently performs transcyanation of (R)-mandelonitrile with a 98% enantiomeric excess in a biphasic system with diisopropyl ether) [Nuylert 2017]
Substrates and products in Passiflora edulis: (R)-mandelonitrile <=> cyanide + benzaldehyde [Motojima 2018]; cyanide + benzaldehyde <=> (R)-mandelonitrile [Motojima 2018]
KM in Passiflora edulis: 11.2 mM for benzaldehyde (25°C, pH 4, hydroxynitrile lyase from leaves) [Nuylert 2017]; 13 mM for benzaldehyde (25°C, pH 4, hydroxynitrile lyase expressed in Pichia pastoris) [Nuylert 2017]; 19.8 mM for benzaldehyde (25°C, pH 4, hydroxynitrile lyase mutant N105Q expressed in Pichia pastoris) [Nuylert 2017]; 26.1 mM for benzaldehyde (25°C, pH 4, hydroxynitrile lyase expressed in Escherichia coli) [Nuylert 2017]
kcat in Passiflora edulis: 38.4 s-1 for benzaldehyde (25°C, pH 4, hydroxynitrile lyaseexpressed in Escherichia coli) [Nuylert 2017]; 39.7 s-1 for benzaldehyde (25°C, pH 4, hydroxynitrile lyase mutant N105Q expressed in Pichia pastoris) [Nuylert 2017]; 50.9 s-1 for benzaldehyde (25°C, pH 4, hydroxynitrile lyase from leaves) [Nuylert 2017]; 52.1 s-1 for benzaldehyde (25°C, pH 4, hydroxynitrile lyase expressed in Pichia pastoris) [Nuylert 2017]
kcat/KM in Passiflora edulis: 1.47 mM-1 s-1 for benzaldehyde (25°C, pH 4, hydroxynitrile lyase expressed in Escherichia coli) [Nuylert 2017]; 2 mM-1 s-1 for benzaldehyde (25°C, pH 4, hydroxynitrile lyase mutant N105Q expressed in Pichia pastoris) [Nuylert 2017]; 4 mM-1 s-1 for benzaldehyde (25°C, pH 4, hydroxynitrile lyase expressed in Pichia pastoris) [Nuylert 2017]; 4.56 mM-1 s-1 for benzaldehyde (25°C, pH 4, hydroxynitrile lyase from leaves) [Nuylert 2017]
Specific activity in Passiflora edulis: 136 µmol/min/mg [Ueatrongchit 2010]; 54.1 µmol/min/mg (25°C, pH 4, hydroxynitrile lyase expressed in Escherichia coli) [Nuylert 2017]; 133.6 µmol/min/mg (25°C, pH 4, hydroxynitrile lyase from leaves) [Nuylert 2017]; 134 µmol/min/mg (25°C, pH 4, hydroxynitrile lyase expressed in Pichia pastoris) [Nuylert 2017]; 140 µmol/min/mg (25°C, pH 4, hydroxynitrile lyase mutant N105Q expressed in Pichia pastoris) [Nuylert 2017]
Source tissue in Passiflora edulis: fruit (rind) [Ueatrongchit 2010]; leaf [Ueatrongchit 2010, Nuylert 2017]
Post-translational modification in Passiflora edulis: glycoprotein (hydroxynitrile lyase from leaves and that expressed in Pichia pastoris are glycosylated, whereas that expressed in Escherichia coli is not. Predicted mature enzyme has a N-glycosylation site on the asparagine residue at 105) [Nuylert 2017]
Variants in Passiflora edulis: N105Q (the mutant enzyme shows much lower thermostability, pH stability, and organic solvent tolerance than the hydroxynitrile lyase from leaves and that expressed in Pichia pastoris. kcat of the mutant enzyme is 1.3fold lower than the kcat of the wild-type enzyme, kcat/Km of the mutant enzyme is 2.3fold lower than the kcat/Km of the wild type enzyme from leaves) [Nuylert 2017]; E54A (completely inactive mutant enzyme) [Motojima 2018]; E54Q (mutant enzyme exhibits about 8 of wild-type activity) [Motojima 2018]; H8A (completely inactive mutant enzyme) [Motojima 2018]; N101A (completely inactive mutant enzyme) [Motojima 2018]; N101D (completely inactive mutant enzyme) [Motojima 2018]; R56A (mutant enzyme exhibits about 5% of wild-type activity) [Motojima 2018]; S66A (mutant enzyme exhibits about 10p% of wild-type activity) [Motojima 2018]; Y30F (mutant enzyme exhibits about 5% of wild-type activity) [Motojima 2018]
Subunits in Passiflora edulis: monomer (1 * 15000, SDS-PAGE) [Ueatrongchit 2010]
Molecular weight in Passiflora edulis: 15000 Da (1 * 15000, SDS-PAGE) [Ueatrongchit 2010]; 18000 Da (gel filtration) [Ueatrongchit 2010]; 13000 Da (hydroxynitrile lyase expressed in Escherichia coli, SDS-PAGE) [Nuylert 2017]; 13000 Da (hydroxynitrile lyase mutant N105Q expressed in Pichia pastoris, SDS-PAGE) [Nuylert 2017]; 14000 Da (hydroxynitrile lyase from leaves, SDS-PAGE) [Nuylert 2017]; 14067 Da (calculated from sequence, mature protein without signal peptide) [Nuylert 2017]; 17000 Da (hydroxynitrile lyase expressed in Pichia pastoris, SDS-PAGE) [Nuylert 2017]
pH optimum in Passiflora edulis: 4 (selected as the assay temperature for the reaction to avoid the non-enzymatic reaction producing racemates of mandelonitrile) [Ueatrongchit 2010]; 6 (optimal pH, but also high non-enzymatic reaction) [Ueatrongchit 2010]; 4.5 (assay at) [Motojima 2018]
Temperature optimum in Passiflora edulis: 10 °C (selected as the optimum temperature for the reaction to avoid the non-enzymatic reaction producing racemates of mandelonitrile) [Ueatrongchit 2010]; 40 °C (optimal temperature, but also high non-enzymatic reaction) [Ueatrongchit 2010]; 25 °C (assay at) [Motojima 2018]
pI in Passiflora edulis: 5.2 (calculated from sequence, mature protein without signal peptide) [Nuylert 2017]
pH stability in Passiflora edulis: 3.5-10 (activities of all the hydroxynitrile lyase are broadly stable over the range from pH 3.5 to 10.0, although the activity of hydroxynitrile lyase expressed in Escherichia coli is reduced to 60% and 70% at pH 7.0 and 10.0, respectively) [Nuylert 2017]
Thermal stability in Passiflora edulis: the hydroxynitrile lyase from leaves and that expressed in Pichia pastoris show much better thermostability, pH stability, and organic solvent tolerance than the deglycosylated enzyme expressed in Escherichia coli and the deglycosylated mutant N105Q expressed in Pichia pastoris [Nuylert 2017]; 30-50 °C (1 h, stable, hydroxynitrile lyase from leaves, hydroxynitrile lyase expressed in Pichia pastoris, hydroxynitrile lyase expressed in Escherichia coli, hydroxynitrile lyase mutant N105Q expressed in Pichia pastoris) [Nuylert 2017]; 55 °C (1 h, 10% loss of activity, hydroxynitrile lyase from leaves and hydroxynitrile lyase expressed in Pichia pastoris) [Nuylert 2017]; 60 °C (1h, hydroxynitrile lyase from leaves loses 20% of its activity. Hydroxynitrile lyase expressed in Pichia pastoris loses 40% of its activity. Hydroxynitrile lyase expressed in Escherichia coli and hydroxynitrile lyase mutant N105Q expressed in Pichia pastoris completely lose activity) [Nuylert 2017]; 70 °C (1 h, hydroxynitrile lyase from leaves loses 60% of its activity, Hydroxynitrile lyase expressed in Pichia pastoris, completely loses activity) [Nuylert 2017]
Stability in Passiflora edulis: the presence of glycan can prevent the self-degradation of this enzyme at 10°C [Nuylert 2017]
Storage in Passiflora edulis: 10°C, 12 h, the stabilities of hydroxynitrile lyase from leaves and hydroxynitrile lyase expressed in Pichia pastoris are comparable, with remaining enzyme activities of 60-94%. The activities of hydroxynitrile lyase mutant N105Q expressed in Pichia pastor and hydroxynitrile lyase expressed in Escherichia coli vary between 70% and 0% in all biphasic systems apart from those with DEE and DIPE. The nonglycosylated hydroxynitrile lyase expressed in Escherichia coli and hydroxynitrile lyase mutant N105Q expressed in Pichia pastoris both lose 50% of their activity in aqueous buffer with shaking at 1500 rpm at 10°C [Nuylert 2017]
Organic solvents in Passiflora edulis: dibutyl ether (more than 80% residual activity after incubation for 12 h in the system of methyl-tert-butyl ether, dibutyl ether, hexane, and diisopropyl ether while diethyl ether and ethyl acetate are not suitable solvents) [Ueatrongchit 2010]; diethyl ether (more than 80% residual activity after incubation for 12 h in the system of methyl-tert-butyl ether, dibutyl ether, hexane, and diisopropyl ether while diethyl ether and ethyl acetate are not suitable solvents) [Ueatrongchit 2010]; diisopropyl ether (more than 80% residual activity after incubation for 12 h in the system of methyl-tert-butyl ether, dibutyl ether, hexane, and diisopropyl ether while diethyl ether and ethyl acetate are not suitable solvents) [Ueatrongchit 2010]; Ethyl acetate (more than 80% residual activity after incubation for 12 h in the system of methyl-tert-butyl ether, dibutyl ether, hexane, and diisopropyl ether while diethyl ether and ethyl acetate are not suitable solvents) [Ueatrongchit 2010]; hexane (more than 80% residual activity after incubation for 12 h in the system of methyl-tert-butyl ether, dibutyl ether, hexane, and diisopropyl ether while diethyl ether and ethyl acetate are not suitable solvents) [Ueatrongchit 2010]; methyl-tert-butylether (more than 80% residual activity after incubation for 12 h in the system of methyl-tert-butyl ether, dibutyl ether, hexane, and diisopropyl ether while diethyl ether and ethyl acetate are not suitable solvents) [Ueatrongchit 2010]
Crystal structure in Passiflora edulis: crystals of the His6-tagged hydroxynitrile lyase are prepared using vapor diffusion sitting drop method at 20°C. The crystal structures of Passiflora edulis hydroxynitrile lyase and its C-terminal peptide depleted derivative are determined by molecular replacement method using the template structure of a heat stable protein, SP1, from Populus tremula at 2.8 and 1.8 A resolution, respectively. Passiflora edulis hydroxynitrile lyase belongs to dimeric alpha+beta barrel superfamily consisting of a central beta-barrel in the middle of a dimer. The structure of Passiflora edulis hydroxynitrile lyase complexed with (R)-mandelonitrile is also determined. The hydroxyl group of (R)-mandelonitrile forms hydrogen bonds with His8 and Tyr30 in the active site, whereas the nitrile group is oriented toward the carboxyl group of Glu54, unlike other hydroxynitrile lyases, where it interacts with basic residues typically [Motojima 2018]
Cloning in Passiflora edulis: the enzyme is cloned and expressed in Escherichia coli BL21(DE3) and Pichia pastoris GS115 cells without a signal peptide sequence [Nuylert 2017]
Names used in Passiflora edulis: (R)-PeHNL [Ueatrongchit 2010]

References:
[Lin 1999] Lin, G.; Han, S.; Li, Z. Enzymic synthesis of (R)-cyanohydrins by three (R)-oxynitrilase sources in micro-aqueous organic medium (1999), Tetrahedron, 55, 3531-3540.
[Huang 2005] Huang, S.R.; Liu, S.L.; Zong, M.H.; Xu, R. Synthesis of (R)-2-trimethylsilyl-2-hydroxyl-ethylcyanide catalyzed with (R)-oxynitrilase from loquat seed meal (2005), Biotechnol. Lett., 27, 79-82.
[Ueatrongchit 2008] Ueatrongchit, T.; Kayo, A.; Komeda, H.; Asano, Y.; H-Kittikun, A. Purification and characterization of a novel (R)-hydroxynitrile lyase from Eriobotrya japonica (Loquat) (2008), Biosci. Biotechnol. Biochem., 72, 1513-1522.
[Andexer 2007] Andexer, J.; von Langermann, J.; Mell, A.; Bocola, M.; Kragl, U.; Eggert, T.; Pohl, M. An R-selective hydroxynitrile lyase from Arabidopsis thaliana with an alpha/beta-hydrolase fold (2007), Angew. Chem. Int. Ed. Engl., 46, 8679-8681.
[Ueatrongchit 2010] Ueatrongchit, T.; Tamura, K.; Ohmiya, T.; H-Kittikun, A.; Asano, Y. Hydroxynitrile lyase from Passiflora edulis. Purification, characteristics and application in asymmetric synthesis of (R)-mandelonitrile (2010), Enzyme Microb. Technol., 46, 456-465.
[Guterl 2009] Guterl, J.K. Andexer, J.N.; Sehl, T.; von Langermann, J.; Frindi-Wosch, I.; Rosenkranz, T.; Fitter, J.; Gruber, K.; Kragl, U.; Eggert, T.; Pohl, M.: Uneven twins: comparison of two enantiocomplementary hydroxynitrile lyases with alpha/beta-hydrolase fold (2009), J. Biotechnol., 141, 166-173.
[Ueatrongchit 2009] Ueatrongchit, T.; Komeda, H.; Asano, Y.; H-Kittikun, A. Parameters influencing asymmetric synthesis of (R)-mandelonitrile by a novel (R)-hydroxynitrile lyase from Eriobotrya japonica (2009), J. Mol. Catal. B, 56, 208-214.
[Fuhshuku 2011] Fuhshuku, K.; Asano, Y. Synthesis of (R)-beta-nitro alcohols catalyzed by R-selective hydroxynitrile lyase from Arabidopsis thaliana in the aqueous-organic biphasic system (2011), J. Biotechnol., 153, 153-159.
[Scholz 2013] Scholz, K.E.; Kopka, B.; Wirtz, A.; Pohl, M.; Jaeger, K.E.; Krauss, U. Fusion of a flavin-based fluorescent protein to hydroxynitrile lyase from Arabidopsis thaliana improves enzyme stability (2013), Appl. Environ. Microbiol., 79, 4727-4733.
[Andexer 2012] Andexer, J.N.; Staunig, N.; Eggert, T.; Kratky, C.; Pohl, M.; Gruber, K. Hydroxynitrile lyases with alpha/beta-hydrolase fold: two enzymes with almost identical 3D structures but opposite enantioselectivities and different reaction mechanisms (2012), ChemBioChem, 13, 1932-1939.
[Okrob 2012] Okrob, D.; Metzner, J.; Wiechert, W.; Gruber, K.; Pohl, M. Tailoring a stabilized variant of hydroxynitrile lyase from Arabidopsis thaliana (2012), ChemBioChem, 13, 797-802.
[Kopka 2015] Kopka, B.; Diener, M.; Wirtz, A.; Pohl, M.; Jaeger, K.E.; Krauss, U. Purification and simultaneous immobilization of Arabidopsis thaliana hydroxynitrile lyase using a family 2 carbohydrate-binding module (2015), Biotechnol. J., 10, 811-819 .
[Nuylert 2017] Nuylert, A.; Ishida, Y.; Asano, Y. Effect of glycosylation on the biocatalytic properties of hydroxynitrile lyase from the Passion Fruit, Passiflora edulis A comparison of natural and recombinant enzymes (2017), ChemBioChem, 18, 257-265 .
[Motojima 2018] Motojima, F.; Nuylert, A.; Asano, Y. The crystal structure and catalytic mechanism of hydroxynitrile lyase from passion fruit, Passiflora edulis (2018), FEBS J., 285, 313-324 .